The Pro-apoptotic Bcl-2-Family Protein Bim (Bim) Family (TC 8.A.69)
============================================================

Transporter Classification Database family. Class 8: Accessory Factors Involved in Transport; subclass 8.A: Auxiliary transport proteins. Superfamily: Bcl-2 Superfamily. 3 transport systems.

8.A.69.1.1  BH3-only protein, also called Bcl-2-like protein 11, Bim, of 198 aas and 1 C-terminal TMS; induces apoptosis and anoikis (Fukazawa et al. 2004). Different isoforms have differing activities (Marani et al. 2002). Isoform Bim-alpha3 induces apoptosis, possibly through a caspase-mediated pathway, but isoforms BimAC and BimABC lack the ability to induce apoptosis.
Example: Bim of Homo sapiens
Protein: BCL2L11 (O43521) - Bcl-2-like protein 11 - Homo sapiens (Human) - Mitochondrion
Structures: 1F95, 2K7W, 2NL9, 2V6Q, 2VM6, 2WH6, 2YQ6, 2YQ7, 3D7V, 3FDL, 3IO8, 3IO9, 3KJ0, 3KJ1, 3KJ2, 4A1U, 4A1W, 4B4S, 4D2M, 4QVF, 4UF3, 4YJ4, 4ZIE, 4ZIF, 4ZIH, 5AGW, 5AGX, 5C3G, 5VWV, 5VWW, 5VWX, 5VWY, 5VWZ, 5VX0, 5VX2, 5VX3, 5WOS, 6QFI, 6RJP, 6TQQ, 6X8O

8.A.69.1.2  Bcl-2 interacting mediator of cell death of 176 aas and one C-terminal TMS.
Example: Bim of Danio rerio (Zebrafish) (Brachydanio rerio)
Protein: bcl2l11 (B2KKY9) - Bcl-2 interacting mediator of cell death - Danio rerio (Zebrafish) - 1 TMS

8.A.69.1.3  Bcl-2-like protein 11 of 166 aas and 1 C-terminal TMS
Example: Bcl-2-like protein of Callorhinchus milii (Ghost shark)
Protein: V9L7R9 - Bcl-2-like protein 11 - Callorhinchus milii (Ghost shark)